Tetrahymanol (cpd03625) in ModelSEED biochemistry

formula C30H52O, charge 0, mass 428.0; SMILES CC1(C)CCC[C@]2(C)[C@H]3CC[C@@H]4[C@@]5(C)CC[C@H](O)C(C)(C)[C@@H]5CC[C@@]4(C)[C@]3(C)CC[C@@H]12; InChIKey BFNSRKHIVITRJP-VJBYBJRLSA-N

Synonyms: gammaceran-21alpha-ol; gammaceran-3beta-ol

KEGG C06083; MetaCyc CPD-11533; ChEBI 9493

Formed in:
- H2O + Supraene => Tetrahymanol (rxn02064, EC 4.2.1.123)
- L-Methionine + 5'-Deoxyadenosine + cob(III)alamin + 2-methyltetrahymanol => S-Adenosyl-L-methionine + Tetrahymanol + Methylcobalamin (rxn43353)